Organism: Mus musculus

Receptors in cell-cell communication lists:
[this ligand] (Gap junction gamma-2 protein): listed by Baccin 2020, NeuronChatDB; Gap-junction-protein; membrane ligand; curators' verdict: correct; PMID 12126230

Ligand: Gjc2
Protein name: Gap junction gamma-2 protein